Reaction catalysed:
- eugenol + a carboxylate + NADP(+) = a coniferyl ester + NADPH
Rhea reactions: eugenol + acetate + NADP(+) = (E)-coniferyl acetate + NADPH (RHEA:24690); eugenol + a carboxylate + NADP(+) = a coniferyl ester + NADPH (RHEA:32655)
Pathways recorded on its proteins:
- Aromatic compound metabolism; phenylpropanoid biosynthesis (4)

Swiss-Prot proteins (4 in 3 organisms):
- Clarkia breweri (Fairy fans) (Eucharidium breweri): EGS1 (D0VWT0), EGS2 (B2WSN0)
- Ocimum basilicum (Sweet basil): EGS1 (Q15GI4)
- Petunia hybrida (Petunia): EGS1 (B2WSN1)

This is EC 1.1.1.318, eugenol synthase.
Other names: EGS2
Class: Oxidoreductases (EC 1.-.-.-) > Acting on the CH-OH group of donors (EC 1.1.-.-) > With NAD(+) or NADP(+) as acceptor (EC 1.1.1.-)
Comments:
- The enzyme acts in the opposite direction.
- The enzymes from the plants Ocimum basilicum (sweet basil), Clarkia breweri and Petunia hybrida only accept coniferyl acetate and form eugenol.
- The enzyme from Pimpinella anisum (anise) forms anol (from 4-coumaryl acetate) in vivo, although the recombinant enzyme can form eugenol from coniferyl acetate.
- The enzyme from Larrea tridentata (creosote bush) also forms chavicol from a coumaryl ester and can use NADH.
